Butanol biosynthesis in Clostridium acetobutylicum (strain ATCC 824 / DSM 792 / JCM 1419 / IAM 19013 / LMG 5710 / NBRC 13948 / NRRL B-527 / VKM B-1787 / 2291 / W)

Class: Alcohol metabolism

Member: NADH-dependent butanol dehydrogenase A, gene bdhA (CA_C3299), UniProt Q04944, EC 1.1.1.-
Member: NADH-dependent butanol dehydrogenase B, gene bdhB (CA_C3298), UniProt Q04945, EC 1.1.1.-
